microRNA: hsa-miR-8064
Species: Mus musculus
Database: miRTarBase
Content: experimentally tested microRNA to target interactions; genes are those of the organism named

Weak evidence from HITS-CLIP聽, PMID 24038734 (3):
Cd36, Pck1, Slc1a5
